Upper left corner of the human metabolic chart (online diagram: ) is shown at three semantic zooming levels
Pathway Tools Visualization of Organism-Scale Metabolic Networks. Suzanne Paley, et al. Metabolites. 2021 Feb;11(2):64. PMC7911265, F3

The upper left corner of the human metabolic chart (online diagram: []) is shown at three semantic zooming levels. Level 1: Pathway block labels only. Level 2: Addition of metabolite labels and labels for transporters and membrane proteins. Level 3: Addition of gene and enzyme labels.
